MNXR101156: Lysophospholipase L1 (2-acylglycerophosphoglycerol, n-C14:0) (periplasm)

Reaction: sn-glycero-3-phospho-(1'-rac-glycerol) + H(+) + tetradecanoate = 1-tetradecanoyl-sn-glycero-3-phospho-(1'-sn-glycerol) + H2O
Mass and charge balanced.

The same reaction in each source database:
- BiGG LPLIPAL1G140pp (Lysophospholipase L1 (2-acylglycerophosphoglycerol, n-C14:0) (periplasm)): Glycerophosphoglycerol + H+ + Tetradecanoate (n-C14:0) = 1-Acyl-sn-glycero-3-phosphoglycerol (n-C14:0) + H2O H2O
